Organism: Rattus norvegicus
Source: CORUM
Purification: two hybrid; coimmunoprecipitation
Reference: PMID 11956321

Subunits (3):
- Tomm20 (translocase of outer mitochondrial membrane 20): Mitochondrial import receptor subunit TOM20 homolog
- Tomm22 (translocase of outer mitochondrial membrane 22): Mitochondrial import receptor subunit TOM22 homolog
- Tomm70 (translocase of outer mitochondrial membrane 70): Mitochondrial import receptor subunit TOM70

Complex: TOM complex (Tom20, Tom22, Tom70), mitochondrial
Translocation of nuclear-encoded mitochondrial preproteins is mediated by translocases in the outer (TOM) and inner (TIM) membranes.
Synonyms: TOM (Tomm20, Tomm22, Tomm70) complex, mitochondrial
Functions: intracellular protein transport; protein targeting; protein transport; mitochondrial outer membrane; mitochondrion
